Immunological mechanisms of recombinant, protein-based vaccination
Designs of Antigen Structure and Composition for Improved Protein-Based Vaccine Efficacy. Kyle Saylor, et al. Front Immunol. 2020;11:283. PMC7050619, F2

Immunological mechanisms of recombinant, protein-based vaccination. (A) PBV structure, as illustrated here for the model protein hepatitis B core antigen (HBcAg, 183 aa long, non-truncated form, Accession number P03146), is ultimately determined by primary sequence. Vaccine can comprise monomeric antigen (i.e., toxoid protein) or multimeric antigen (i.e., virus-like particles), though multimeric antigen is used for demonstration purposes here. T cell and B cell antigenic determinants can be identified in primary sequence using various in vitro and in silico methods. The linear MHC epitopes illustrated here were predicted using Epitope Analysis Resources on the Immune Epitope Database (IEDB) website. More specifically, MHC epitopes were predicted for HLA-A*02:01 (class I molecules) and all heterodimer combinations of DQB1*02:01 (class II molecules) using IEDB recommended methods. Linear B cell epitopes, on the other hand, were assigned using frequency analysis results from the IEDB website (). PBV structures are color coded to represent epitope content. (B) Cell processing and activation in response to PBV is generally orchestrated by antigen presenting cells, of which the most important are dendritic cells. APCs sample their environment via endocytosis, specifically via receptor-mediated endocytosis when antigen presents glycan and/or protein pathogen-associated molecular patterns such as high mannose glycans or bacterial flagellin. Depending on the structural and compositional characteristics of the antigen, APCs will either process antigen via MHC class II pathway or MHC class I pathway using a mechanism known as cross-presentation, respectively, resulting in activation of either CD4+ (helper) or CD8+ (cytotoxic) T cell response. CD4+ T cell activation requires co-activating signals and results in the proliferation of effector and memory CD4+ T cell pools. Effector CD4+ T cells go on to assist with the activation of B cells (T cell dependent activation) and provide survival signals to activated CD8+ T cells, whereas CD8+ T cells have immediate effector functionality. B cells can also undergo T cell independent activation when antigen cross-links multiple BCRs on B cells surface (TI-2 activation) or co-signals via PRR (TI-1 activation) (, ). (C) Activation results in the proliferation of memory and effector cytotoxic T cell and B cell pools. Memory CD8+ cells remain dormant until they encounter cells presenting MHC class I molecules loaded with cognate epitope, upon which they begin mounting an effector response. Effector CD8+ T cells go on to instruct apoptosis in cells presenting MHC class I molecules loaded with cognate epitope. B cells activated via T cell independent pathway generally proliferate into short-lived plasmablasts that express low affinity IgM antibodies (not shown). B cells activated via T cell dependent pathway, on the other hand, result in the proliferation of memory B cells and long-lived plasma cells expressing high-affinity IgA, IgE, or IgG antibodies. Antibodies secreted by plasms cells (and plasmablasts) go on to bind vaccine and pathogen and initiate antibody effector functions. Memory B cells remain dormant until they encounter antigen presenting cognate epitope, upon which they rapidly proliferate and clones either class switch to become antibody secreting plasma cells or re-enter germinal centers and restart affinity maturation processes (, ). The 3D protein structure for HBcAg used in this image was rendered in PyMOL 2.3.0 and accessed via the Protein Data Bank (, , ).
